Pathway: pyridoxine 5'-phosphate biosynthesis
Organism: Legionella pneumophila (strain Lens)

Class: Cofactor biosynthesis

Sub-pathway: pyridoxine 5'-phosphate from D-erythrose 4-phosphate
Step 2 of 5: Erythronate-4-phosphate dehydrogenase, gene pdxB (lpl0949), UniProt Q5WXZ0, EC 1.1.1.290
  4-phospho-D-erythronate + NAD(+) = (R)-3-hydroxy-2-oxo-4-phosphooxybutanoate + NADH + H(+) [RHEA:18829]
  Location: Cytoplasm
  Evidence for the pathway: by sequence model
Step 3 of 5: Phosphoserine aminotransferase, gene serC (lpl1369), UniProt Q5WWT0, EC 2.6.1.52
  O-phospho-L-serine + 2-oxoglutarate = 3-phosphooxypyruvate + L-glutamate [RHEA:14329]
  4-(phosphooxy)-L-threonine + 2-oxoglutarate = (R)-3-hydroxy-2-oxo-4-phosphooxybutanoate + L-glutamate [RHEA:16573]
  Cofactors: pyridoxal 5'-phosphate
  Location: Cytoplasm
  Function: Catalyzes the reversible conversion of 3-phosphohydroxypyruvate to phosphoserine and of 3-hydroxy-2-oxo-4-phosphonooxybutanoate to phosphohydroxythreonine.
  Evidence for the pathway: by sequence model
Step 5 of 5: Pyridoxine 5'-phosphate synthase, gene pdxJ (lpl0975), UniProt Q3V7F6, EC 2.6.99.2
  3-amino-2-oxopropyl phosphate + 1-deoxy-D-xylulose 5-phosphate = pyridoxine 5'-phosphate + phosphate + 2 H2O + H(+) [RHEA:15265]
  Location: Cytoplasm
  Evidence for the pathway: by sequence model
